A microbial biodegradation pathway
Gallate is used in photographic ink, dyeing, paper manufacture, and engraving and lithography. The toxicological properties of gallate have not been fully investigated. It may cause eye, skin, respiratory and digestive tract irritation.
Polyphenolic compounds such as gallate, pyrogallol, and 1,2,4-trihydroxybenzene are stabilized by resonance and meta-substituted hydroxyl groups. Natural sources of theses compounds include plant flavonoids, tannins and lignin. Biodegradation occurs by aerobic pathways and anaerobic pathways in the absence of terminal electron acceptors.
The initial step in the anaerobic gallate pathway used by Eubacterium oxidoreducens G41 is the decarboxylation of the ring (Krumholz et al., 1987). Acetate, butyrate and carbon dioxide are end products of gallate fermentation. Oxidation of formate or hydrogen is required for growth on gallate to provide electrons for reduction of the ring prior to ring cleavage (Haddock and Ferry, 1989). Pelobacter acidigallici degrades gallate anaerobically, but produces only acetate (Brune et al., 1990). The reaction that transforms 3-hydroxy-5-oxohexanoate to 3-hydroxy-5-oxohexanoyl-CoA is proposed and still not well understood. This page shows only anaerobic pathway of gallate. The aerobic degradation of gallate is documented elsewhere in UM-BBD.
Organisms known to start this pathway: Eubacterium oxidoreducens.

Reactions in order from the starting compound:
1. Gallate (Oc1cc(cc(O)c1O)C([O-])=O) + H+ => Pyrogallol (Oc1cccc(O)c1O) + CO2; catalysed by gallate decarboxylase (EC 4.1.1.59); rule bt0051: 2- or 3- substituted Carboxylate to RH + CO2; reference: Haddock JD, Ferry JG. J Bacteriol (1993) 175(3): 669-73.
2. Pyrogallol (Oc1cccc(O)c1O) + 1,2,3,5-Tetrahydroxybenzene => Phloroglucinol (Oc1cc(O)cc(O)c1) + 1,2,3,5-Tetrahydroxybenzene; catalysed by pyrogallol hydroxyltransferase (EC 1.97.1.2); rule bt0154: 5-unsubstituted-1,2,3-Trihydroxybenzenoid to 1,3,5-Trihydroxybenzenoid; reference: Krumholz LR, Bryant MP. J Bacteriol (1988) 170(6): 2472-9.
3. Phloroglucinol (Oc1cc(O)cc(O)c1) + NADPH + H+ => Dihydrophloroglucinol (OC1CC(O)=CC(=O)C1) + NADP+; catalysed by phloroglucinol reductase (EC 1.3.1.57); rule bt0190: Phloroglucinol derivative to Dihydrophloroglucinol derivative; reference: Haddock JD, Ferry JG. J Biol Chem (1989) 264(8): 4423-7.
4. Dihydrophloroglucinol (OC1CC(O)=CC(=O)C1) + OH- => 3-Hydroxy-5-oxohexanoate (CC(=O)CC(O)CC([O-])=O); catalysed by dihydrophloroglucinol hydrolase (EC 3.7.1.-); rule bt0044: Enol to Keto; rule bt0373: 1,3-Diketone to Ketone + Carboxylate; reference: Armstrong SM, Patel TR. J Basic Microbiol (1994) 34(2): 123-35.
5. 3-Hydroxy-5-oxohexanoate (CC(=O)CC(O)CC([O-])=O) + Acetyl-CoA => 3-Hydroxy-5-oxohexanoyl-CoA (CC(=O)CC(O)CC(=O)SCCNC(=O)CCNC(=O)C(O)C(C)(C)COP(O)(=O)OP(O)(=O)OCC1OC(C(O)C1OP(O)(O)=O)n1cnc2c(N)ncnc12) + Acetate; catalysed by acetate CoA-transferase (EC 2.8.3.8); reference: Krumholz LR, Crawford RL, Hemling ME, Bryant MP. J Bacteriol (1987) 169(5): 1886-90.
6. 3-Hydroxy-5-oxohexanoyl-CoA (CC(=O)CC(O)CC(=O)SCCNC(=O)CCNC(=O)C(O)C(C)(C)COP(O)(=O)OP(O)(=O)OCC1OC(C(O)C1OP(O)(O)=O)n1cnc2c(N)ncnc12) + CoASH => (3S)-3-Hydroxybutyryl-CoA (C[C@H](O)CC(=O)SCCNC(=O)CCNC(=O)[C@H](O)C(C)(C)COP(O)(=O)OP(O)(=O)OC[C@H]1O[C@H]([C@H](O)[C@@H]1OP(O)(O)=O)n1cnc2c(N)ncnc12) + Acetyl-CoA; catalysed by 3-hydroxybutyryl-CoA thiolase (EC 2.3.1.-); reference: Armstrong SM, Patel TR. J Basic Microbiol (1994) 34(2): 123-35.
7. (3S)-3-Hydroxybutyryl-CoA (C[C@H](O)CC(=O)SCCNC(=O)CCNC(=O)[C@H](O)C(C)(C)COP(O)(=O)OP(O)(=O)OC[C@H]1O[C@H]([C@H](O)[C@@H]1OP(O)(O)=O)n1cnc2c(N)ncnc12) => Crotonoyl-CoA (C\C=C\C(=O)SCCNC(=O)CCNC(=O)[C@H](O)C(C)(C)COP(O)(=O)OP(O)(=O)OC[C@H]1O[C@H]([C@H](O)[C@@H]1OP(O)(O)=O)n1cnc2c(N)ncnc12) + H2O; catalysed by enoyl-CoA hydratase (EC 4.2.1.17); reference: Armstrong SM, Patel TR. J Basic Microbiol (1994) 34(2): 123-35.
8. Crotonoyl-CoA (C\C=C\C(=O)SCCNC(=O)CCNC(=O)[C@H](O)C(C)(C)COP(O)(=O)OP(O)(=O)OC[C@H]1O[C@H]([C@H](O)[C@@H]1OP(O)(O)=O)n1cnc2c(N)ncnc12) + flavoprotein => Butyryl-CoA (CCCC(=O)SCCNC(=O)CCNC(=O)C(O)C(C)(C)COP(O)(=O)OP(O)(=O)OCC1OC(C(O)C1OP(O)(O)=O)n1cnc2c(N)ncnc12) + reduced flavoprotein; catalysed by butyryl-CoA dehydrogenase (EC 1.3.8.1); rule bt0291: Alkene to Alkane; reference: Djordjevic S, Pace CP, Stankovich MT, Kim JJ. Biochemistry (1995) 34(7): 2163-71.
9. Butyryl-CoA (CCCC(=O)SCCNC(=O)CCNC(=O)C(O)C(C)(C)COP(O)(=O)OP(O)(=O)OCC1OC(C(O)C1OP(O)(O)=O)n1cnc2c(N)ncnc12) + Acetate => Butyrate (CCCC([O-])=O) + Acetyl-CoA; catalysed by acetate CoA-transferase (EC 2.8.3.8); reference: Krumholz LR, Crawford RL, Hemling ME, Bryant MP. J Bacteriol (1987) 169(5): 1886-90.

Text map:
                Gallate (3,4,5-Trihydroxybenzoate)
                 Eubacterium oxidoreducens G41
                               |
                               |
                               | gallate decarboxylase
                               |
                               |
                               v
                          Pyrogallol
                               |
                               |
                               | pyrogallol transhydroxylase
                               |
                               |
                               v
                        Phloroglucinol
                               |
                               |
                               | phloroglucinol reductase
                               |
                               |
                               v
                     Dihydrophloroglucinol
                               |
                               |
                               | dihydrophloroglucinol hydrolase
                               |
                               |
                               v
                    3-Hydroxy-5-oxohexanoate
                               |
                               |
                               | [CoA transferase]
                               |
                               |
                               v
                  3-Hydroxy-5-oxohexanoyl-CoA
                               |
                               |
                               | 3-hydroxy-5-oxohexanoyl-CoA thiolase
                               |
                               |
                               v
                    Acetyl-CoA + (3S)-3-Hydroxybutyryl-CoA
                         |                |
                         |                |
                         |                | enoyl-CoA
                         |                | hydratase
                         |                |
                         v                v
                   Intermediary     Crotonoyl-CoA
                    Metabolism            |
                      (KEGG)              |
                                          | butyryl-CoA dehydrogenase
                                          |
                                          |
                                          v
                                     Butyryl-CoA
                                          |
                                          |
                                          | CoA transferase
                                          |
                                          |
                                          v
                                       Butyrate
                                          |
                                          |
                                          |
                                          |
                                          |
                                          v
                                    Intermediary
                                     Metabolism
                                       (KEGG)

Pathway: Gallate (anaerobic) (EAWAG-BBD).